Module M39: rhamnose metabolic process
Escherichia coli str. K-12 substr. MG1655, Abasy Atlas

Enriched processes: rhamnose metabolic process (GO:0019299, q = 1.4e-04); rhamnose catabolic process (GO:0019301, q = 5.0e-06); positive regulation of transcription, DNA-templated (GO:0045893, q = 3.9e-02)
Method: natural decomposition of the regulatory network into locally independent modules

Genes:
- rhaA: L-rhamnose isomerase
- rhaB: L-rhamnulose kinase
- rhaD: rhamnulose-1-phosphate aldolase monomer
- rhaR: RhaR transcriptional activator
- rhaS: RhaS
- rhaT: rhamnose / lyxose:H+ symporter
